Organism: Arabidopsis thaliana
Source: PlantGSEA

Genes (28):
- AT4G32530 (ATPase, F0/V0 complex, subunit C protein)
- VATG3 (vacuolar ATP synthase G3)
- VHA-A3 (vacuolar proton ATPase A3)
- VAB2 (ATPase, V1 complex, subunit B protein)
- VHA-E3 (vacuolar H+-ATPase subunit E isoform 3)
- VHA-A (vacuolar ATP synthase subunit A)
- VHA-C3 (vacuolar-type H[+]-ATPase C3)
- AT3G28715 (ATPase, V0/A0 complex, subunit C/D)
- VHA-A1 (vacuolar proton ATPase A1)
- DET3 (vacuolar ATP synthase subunit C (VATC) / V-ATPase C subunit / vacuolar proton pump C subunit (DET3))
- VHA-A2 (vacuolar proton ATPase A2)
- AVA-P4 (vacuolar H+-pumping ATPase 16 kDa proteolipid subunit 4)
- VAG2 (vacuolar ATP synthase subunit G2)
- AT5G55290 (ATPase, V0 complex, subunit E)
- VHA-E2 (vacuolar H+-ATPase subunit E isoform 2)
- AT4G26710 (ATPase, V0 complex, subunit E)
- AVA-P1 (ATPase, F0/V0 complex, subunit C protein)
- AT2G16510 (ATPase, F0/V0 complex, subunit C protein)
- AT4G02620 (vacuolar ATPase subunit F family protein)
- AVA-P2 (ATPase, F0/V0 complex, subunit C protein)
- TUF (vacuolar ATP synthase subunit E1)
- VMA10 (vacuolar membrane ATPase 10)
- AT3G58730 (vacuolar ATP synthase subunit D (VATD) / V-ATPase D subunit / vacuolar proton pump D subunit (VATPD))
- AT3G28710 (ATPase, V0/A0 complex, subunit C/D)
- AT3G42050 (vacuolar ATP synthase subunit H family protein)
- VAB1 (ATPase, V1 complex, subunit B protein)
- VAB3 (ATPase, V1 complex, subunit B protein)
- AT2G25610 (ATPase, F0/V0 complex, subunit C protein)

Gene set: PRIMARY_PUMPS_(ATPASES)_GENE_FAMILY_(2)_V-TYPE_ATPASE
Primary Pumps (ATPases) Gene Family (2) ,V-Type ATPase
Collection: other
